CpG ODN 2006
organism not stated, Comparative Toxicogenomics Database, MeSH C513533

Interactions in context:
- CpG ODN 2006 binds to and results in increased activity of TLR9 protein (PMID 23266719)
